MAGED1
Organism: Homo sapiens
Identifier: Q9Y5V3
Protein name: Melanoma-associated antigen D1

Regulation collected from pathway and interaction resources:
- ROR2 (Tyrosine-protein kinase transmembrane receptor ROR2) activates MAGED1 [HPRD, PhosphoPoint, SPIKE, SignaLink3; PMID 12754255, 16713569, 23331499]
- PLK1 (Serine/threonine-protein kinase PLK1) acts on MAGED1 [HPRD, PhosphoPoint, SPIKE; PMID 16169070, 16713569]
- NGF (Beta-nerve growth factor) acts on MAGED1 [CellTalkDB, EMBRACE, Fantom5, STRING, Wang, iTALK; PMID 32196115]
- Signalling regulators without a cited paper, each activates MAGED1: PTK2B [Wang]
- Binding partners, no direction known: BAG3 [HuRI, IntAct; PMID 25416956, 32296183]; BHLHE40 [HuRI, IntAct; PMID 25416956, 32296183]; CA8 [HINT, HuRI, IntAct; PMID 25910212, 25416956, 32296183]; CD2BP2 [DOMINO, IntAct, Lit-BM-17, SPIKE; PMID 16000308]; DAZAP2 [HuRI, IntAct; PMID 21516116, 32296183]; DLX4 [HPRD, SPIKE; PMID 11084035, 16713569]; DLX5 [HPRD, SPIKE; PMID 11084035, 16713569]; EIF3J [HPRD, SPIKE; PMID 16169070, 16713569]; GPR135 [HPRD, SPIKE; PMID 16169070, 16713569]; HGS [HINT, HuRI, IntAct; PMID 26871637, 32296183]; KRTAP19-5 [HuRI, IntAct; PMID 25416956, 32296183, 32814053]; MAGED1 [HPRD, HuRI, IntAct; PMID 11084035, 11959851, 25416956, 32296183]; MDFI [HuRI, IntAct; PMID 25416956, 32296183]; MPC1 [HPRD, SPIKE; PMID 16169070, 16713569]; MSX2 [HPRD, SPIKE; PMID 11084035, 11959851, 16713569]; NGFR [HPRD, KEGG, SPIKE, Wang; PMID 10985348, 16713569]; PITX1 [HuRI, IntAct; PMID 24722188, 32296183]; PJA1 [HINT, HPRD, HuRI, IntAct, Lit-BM-17, SPIKE; PMID 11959851, 20864041, 32296183, 16713569]; PJA2 [HPRD, SPIKE; PMID 11959851, 16713569]; RBFOX1 [Lit-BM-17, SPIKE; PMID 16713569, 24722188]; RFX1 [HPRD, SPIKE; PMID 16169070, 16713569]; RHOXF2 [HuRI, IntAct; PMID 25416956, 32296183]; SIRT7 [HPRD, SPIKE; PMID 16169070, 16713569]; SMAP2 [HuRI, IntAct; PMID 25416956, 32296183]; TFG [HuRI, IntAct; PMID 25416956, 32296183]; TUBA4A [HPRD, SPIKE; PMID 16169070, 17145710]; UNC5A [HPMR, HPRD, Lit-BM-17; PMID 12598531]; XIAP [HPRD, Lit-BM-17, SPIKE; PMID 11546791, 24947323, 16713569]

Intercellular roles and location: extracellular, intracellular, plasma membrane, receptor, transmembrane
SignaLink pathways: Receptor tyrosine kinase